Temefos
Homo sapiens, Comparative Toxicogenomics Database, MeSH D000002

Temefos results in decreased activity of protein:
- DIO1 (PMID 30561685)

Interactions in context:
- Temefos inhibits the reaction [GSTP1 protein results in increased metabolism of 1-chloro-2,4-dinitrobenzene-glutathione conjugate] (PMID 23769903)
